PPP1R12C: innate immunity interactions
Curated in InnateDB. Organism: Homo sapiens.

- PPP1R12C physically associates with SMAD3 (physical association). coimmunoprecipitation, epithelial cell, embryonic kidney cell line, PMID 21988832